Reaction: erythro-3-hydroxy-Ls-aspartate glyoxylate-lyase (glycine-forming)
KEGG reaction R00478

[Equation]
erythro-3-Hydroxy-Ls-aspartate <=> Glycine + Glyoxylate

[Compounds]
* Glycine (C00037, C2H5NO2)
* Glyoxylate (C00048, C2H2O3)
* erythro-3-Hydroxy-Ls-aspartate (C03961, C4H7NO5)

[Substrate-product pairs]
* Glyoxylate / erythro-3-Hydroxy-Ls-aspartate (RC00311)
* Glycine / erythro-3-Hydroxy-Ls-aspartate (RC00312)

[Enzymes]
* L-erythro-3-hydroxyaspartate aldolase (EC 4.1.3.14)

[Cross-references]
* RHEA: 14380
